Olfr470 (MGI:MGI:3030304)
GO-CAM causal activity model. Organism: Mus musculus.

Annotated activities:
- Or5p51 acts causally upstream of or within sensory perception of smell [PMID 14611657]
- Or5p51 acts causally upstream of or within G protein-coupled receptor signaling pathway [PMID 14611657]
- Or5p51 has olfactory receptor activity [PMID 14611657]
Other statements:
- Or5p51 (located in membrane) [PMID 14611657]